An enzyme

This enzyme is Transferred to 1.1.1.131.
EC 1.2.1.34
Class: Oxidoreductases > Acting on the aldehyde or oxo group of donors > With NAD+ or NADP+ as acceptor

Comment
  Transferred entry: D-mannonate dehydrogenase (NAD(P)+). Now EC 1.1.1.131, mannuronate reductase

History
  EC 1.2.1.34 created 1972, deleted 1983 [transferred to EC 1.1.1.180, deleted 1984]
